KRTAP4-12: innate immunity interactions
Curated in InnateDB. Organism: Homo sapiens.

- ALPP interacts with KRTAP4-12 (physical association). two hybrid, PMID 25416956